DFFA: innate immunity interactions
Curated in InnateDB. Organism: Homo sapiens.

- Cleavage reaction involving CASP3 and DFFA (protein cleavage; CASP3 as enzyme, DFFA as enzyme target). protease assay, PMID 11406587
- Cleavage reaction involving DFFA and Gzmb (protein cleavage; Gzmb as enzyme, DFFA as enzyme target). protease assay, PMID 10894162
- Cleavage reaction involving GZMB and DFFA (protein cleavage; GZMB as enzyme, DFFA as enzyme target). protease assay, T cell, T-lymphocyte cell line, PMID 17283187
- Cleavage reaction involving GZMH and DFFA (protein cleavage; GZMH as enzyme, DFFA as enzyme target). protease assay, T cell, T-lymphocyte cell line, PMID 17765974
- Cleavage reaction involving GZMM and DFFA (protein cleavage; GZMM as enzyme, DFFA as enzyme target). protease assay, T cell, T-lymphocyte cell line, PMID 16818775
- MIR145 interacts with DFFA (transcriptional regulation; MIR145 rna, DFFA dna). fluorescence technology, epithelial cell, colonic cell line, PMID 20687965